Relations of Homo sapiens IQGAP3 in Comparative Toxicogenomics Database, through Pathway Commons
Pathway Commons computed the links between genes from records about chemicals. Many just mean that two genes share a chemical or a treatment in the cited papers.

IQGAP3 has its state changed by AQP7 [PMID 11972053, 32406909]; AQP9 [PMID 11972053, 19341753, 32406909]; AS3MT [PMID 28537708, 32406909]; CTSL [PMID 23968587, 32406909]; GSTO1 [PMID 16930657, 32406909]; PNP [PMID 12928150, 19248796, 32406909]; SLCO1B1 [PMID 16479312, 32406909].
IQGAP3 is affected by 17beta-estradiol [PMID 19167446]; Dasatinib [PMID 20579391]; Enterolactone [PMID 19167446]; FR900359 [PMID 37730182]; N-Nitrosopyrrolidine [PMID 32234424]; Resveratrol [PMID 23557933]; acrylamide [PMID 32763439]; aristolochic acid A [PMID 33212167]; arsenite(3-) [PMID 32406909]; auramine O [PMID 28722353]; benzo[a]pyrene [PMID 27901495]; benzo[a]pyrene diol epoxide I [PMID 20382639]; benzo[e]pyrene [PMID 30157460]; bisphenol A [PMID 25181051, 29275510, 30816183, 32528016, 33376534, 34947998]; cadmium dichloride [PMID 26472689]; caffeine [PMID 35688186]; calcitriol [PMID 21592394]; cisplatin [PMID 27594783]; coumestrol [PMID 19167446]; crocidolite asbestos [PMID 17331233]; dicrotophos [PMID 28302478]; doxorubicin [PMID 29803840, 30031762]; ethyl methanesulfonate [PMID 23649840]; ivermectin [PMID 32959892]; leflunomide [PMID 28988120].
IQGAP3 is affected by lucanthone [PMID 21148553]; methapyrilene [PMID 30157460]; methyl methanesulfonate [PMID 23649840]; paracetamol [PMID 22230336, 29067470, 33387578]; phenethyl isothiocyanate [PMID 26678675]; potassium chromate [PMID 22714537]; progesterone [PMID 21795739]; propanal [PMID 26079696]; sodium arsenite [PMID 22714537, 29301061]; sunitinib [PMID 31533062]; testosterone [PMID 21592394]; tetrahydropalmatine [PMID 20109541]; triclosan [PMID 30510588]; troglitazone [PMID 19140230]; valproic acid [PMID 28001369]; xylitol [PMID 32275922].
IQGAP3 is in a complex with G3BP1.